MNXR183640: reaction in the MetaNetX namespace

Reaction: 2 CPD-20905 (MNXM1091429) + Oxidized-Flavoproteins (MNXM729102) = 2 CPD-20904 (MNXM1091458) + Reduced-Flavoproteins (MNXM728243)
Not balanced or not checked.

The same reaction in each source database:
- ModelSEED rxn40736: Reduced-Flavoproteins + 2 CPD-20904 = 3 H+ + Oxidized-Flavoproteins + 2 CPD-20905
